Fibroblast growth factor receptor 4 (FGFR4, UniProt P22455)

Organism: Homo sapiens
EC: 2.7.10.1

Function
Receptor for acidic fibroblast growth factor. Does not bind to basic fibroblast growth factor. Binds FGF19

Regulation
Fibroblast growth factor 19 activates (+) Fibroblast growth factor receptor 4